MNXR133641: L-xylulose reductase

Reaction: 3-Hydroxyhexan-2-one + NADP(+) = H(+) + hexane-2,3-dione + NADPH
Mass and charge balanced.
Compounds:
- 3-Hydroxyhexan-2-one (MNXM166185; sabiorkM:23118), C6H12O2, charge 0, SMILES CCCC(O)C(C)=O
- NADP(+) (MNXM5; chebi:58349), C21H25N7O17P3, charge -3, SMILES NC(=O)C1=CC=C[N+]([C@@H]2O[C@H](COP(=O)([O-])OP(=O)([O-])OC[C@H]3O[C@@H](N4C=NC5=C4N=CN=C5N)[C@H](OP(=O)([O-])[O-])[C@@H]3O)[C@@H](O)[C@H]2O)=C1
- H(+) (MNXM1; mnx:PROTON), H, charge 1, SMILES [H+]
- hexane-2,3-dione (MNXM34473; chebi:87583), C6H10O2, charge 0, SMILES CCCC(=O)C(C)=O
- NADPH (MNXM738702; chebi:57783), C21H26N7O17P3, charge -4, SMILES NC(=O)C1=CN([C@@H]2O[C@H](COP(=O)([O-])OP(=O)([O-])OC[C@H]3O[C@@H](N4C=NC5=C4N=CN=C5N)[C@H](OP(=O)([O-])[O-])[C@@H]3O)[C@@H](O)[C@H]2O)C=CC1
EC numbers: 1.1.1.10 (L-xylulose reductase); 1.1.1.184 (carbonyl reductase (NADPH)); 1.1.1.50 (3alpha-hydroxysteroid 3-dehydrogenase (Si-specific))

The same reaction in each source database:
- SABIO-RK 8035: H+ + NADPH + 2,3-Hexanedione = NADP+ + 3-Hydroxyhexan-2-one
